RASGRP1: pathway-derived functional interactions
Reactome functional interaction network. Organism: Homo sapiens.

RASGRP1 acts on [activation, catalysis] HRAS, KRAS, NRAS.
RASGRP1 acts on [catalysis] RAP1A, RAP1B.
RASGRP1 is acted on by [activation] PRKCQ.
RASGRP1 is acted on by [expression control] CEBPB.